MNXR204246: reaction in the MetaNetX namespace

Reaction: Arginyl-Arginyl-Metheonine + 2 H2O = L-methionine + 2 L-arginine
Mass and charge balanced.

The same reaction in each source database:
- VMH ARGARGMETr: 2 Water + Arginyl-Arginyl-Metheonine => 2 L-arginine + L-methionine
